Organism: Crotalus durissus terrificus
Assembly: Heterotetramer

Components:
1. calcium(2+) (CHEBI:29108), 1 copy
2. Phospholipase A2 homolog crotoxin acid subunit CA, UniProt P08878-PRO_0000022854, 1 copy
3. Phospholipase A2 homolog crotoxin acid subunit CA, UniProt P08878-PRO_0000022856, 1 copy
4. Phospholipase A2 homolog crotoxin acid subunit CA, UniProt P08878-PRO_0000022858, 1 copy
5. Phospholipase A2 crotoxin basic chain CBa2, UniProt P24027, 1 copy

Evidence: biological system reconstruction evidence based on paralogy evidence used in manual assertion (ECO:0005546)
References: PMID 20109480, PMID 21787789, PMID 8513799

Complex: Crotoxin complex, aCA1/2/4-bCA2/3/4-CBa variant
Complex Portal accession: CPX-7322

Class II, beta-neurotoxin, composed of an acidic, non-toxic and non-enzymatic subunit (CA), and a basic, weakly toxic, phospholipase A2 protein (CB). The neurotoxin causes paralysis by both pre- and postsynaptic blocking of acetylcholine signalling. The CA subunit increases the lethal potency of the uncomplexed CB subunit by enabling the toxin to reach the specific protein crotoxin receptor at the neuromuscular junction.

Properties: Class II complex variants, composed of CBa2 with any of the CA isoforms, contain less stable complexes (half-life 1 min, Kd = 25 nM) of low toxicity and high PLA2 activity. The noncovalent complex is stabilized by numerous hydrophobic contacts, seven intermolecular polar contacts and a chloride binding site. Both the alpha- and beta-chain of CA2 contribute to the buried surface interface with the CB subunit.

Gene Ontology: phospholipase A2 activity (GO:0004623); toxin activity (GO:0090729); extracellular region (GO:0005576)